Organism: Rattus norvegicus
Assembly: Heteropentamer

Components:
Chrna9 processed chain (Neuronal acetylcholine receptor subunit alpha-9, UniProt P43144-PRO_0000000372)
Chrna10 processed chain (Neuronal acetylcholine receptor subunit alpha-10, UniProt Q9JLB5-PRO_0000000377)

Ligands: acetylcholine (CHEBI:15355)
ChEMBL targets: CHEMBL3038462
Evidence: biological system reconstruction evidence based on inference from background scientific knowledge used in manual assertion (ECO:0005547)
References: PMID 24548457, PMID 19126755, PMID 10353988, PMID 19481063, PMID 25460185, PMID 25193338

Complex: Neuronal nicotinic acetylcholine receptor complex, alpha9-alpha10
Complex Portal accession: CPX-224
Also called: neuronal nicotinic acetylcholine-gated receptor-channel complex; neuronal nicotinic acetylcholine-gated ion channel complex; neuronal acetylcholine receptor; alpha9-alpha10; ionotropic acetylcholine receptor complex; neuronal nicotinic acetylcholine-gated receptor complex; neuronal nicotinic acetylcholine-gated cation channel complex; neuronal nicotinic cholinergic receptor complex, alpha9-alpha10

A ligand-gated ion channel receptor complex that is sensitive to endogenous achetylcholine and exogenous antagonists such as alpha-bungarotoxin. Unlike classic nicotinic acetylcholine receptors, nicotine blocks acetylcholine-evoked currents in alpha9-alpha10 receptors giving these receptors a pharmacological profile unknown for any other nicotinic or muscarinic cholinergic receptor subtype. Ligand binding causes a conformational change of the receptor resulting in the formation of a pore that is permeable to Na+ and/or Ca2+ (inward) and K+ (outward) thereby depolarising the neuron. Upregulated by pro-inflammatory cytokines, for example TNF-alpha. Mediates fast, short-lived synaptic transmission of neurotransmitters and is more active than the alpha9 homopentamer (CPX-228). Mainly found in peripheral nervous system and non-neuronal cells, especially in the auditory system (mechanosensory hair, inner-ear tissue, the cochlea) but also in tonsils, immortalized B-cells, cultured T-cells and PBMCs, keratinocytes and in the pituitary gland. In the auditory system the subunits assemble to form the receptor that mediates synaptic transmission between efferent olivocochlear cholinergic fibers which descend from the brainstem and hair cells of the cochlea.

Properties: Pentamer with probable stoichiometry of 2:3 or 3:2. The alpha subunit always supplies the ‘plus’-side of the ligand binding interface and determines ligand affinity whilst any subunit can supply the ‘minus’-binding side which determines ligand selectivity. At least two ligand binding sides are present. Each subunit has four transmembrane domains and the transmembrane domains 2 line the channel influencing channel conductance and ion selectivity. Signal sequences guide cotranslational assembly in the ER membrane. Palmitoylation of cysteine residues during assembly influence cell-specific expression on the plasma membrane. N-linked, NH2-terminal glycosylation is required for insertion into the plasma membrane. Phosphorylation of the cytoplasmic loop regulates assembly, expression and function. MW ~290 kD for pentamer.

Gene Ontology: response to auditory stimulus (GO:0010996); membrane depolarization (GO:0051899); nicotinic acetylcholine-gated receptor-channel complex (GO:0005892); acetylcholine-gated cation channel activity (GO:0022848); acetylcholine binding (GO:0042166)